H4C13 (Homo sapiens): relations recorded in Comparative Toxicogenomics Database
This database curates links between chemicals and genes. Its gene-to-gene pairs are inferred by rule, often only because both genes are linked to the same chemical, so the cited papers may not show a direct effect.

H4C13 has its state changed by AHCY [PMID 17698632, 18487201]; ALDH1A1 [PMID 17079450, 27793605]; ALDH1A2 [PMID 10862743, 12547725, 16166285, 16368932, 16818722, 16982809 and 4 more]; ALDH1A3 [PMID 16207763, 16836633, 17079450, 17473173, 17526768, 18831967 and 1 more]; AQP7 [PMID 11972053, 32406909]; AQP9 [PMID 11972053, 19341753, 32406909]; AS3MT [PMID 28537708, 32406909]; CES1 [PMID 15657354, 18499340]; CTSL [PMID 23968587, 32406909]; CYP26A1 [PMID 17079450, 18059332]; CYP26B1 [PMID 17079450, 29379198]; DDC [PMID 11445284, 17698632]; FLOT1 [PMID 22669515, 25895662]; FLOT2 [PMID 22669515, 25895662]; GH1 [PMID 17311540, 17324600, 17698632]; GSTO1 [PMID 16930657, 32406909]; HCAR2 [PMID 16386710, 17079450]; HCAR3 [PMID 16386710, 17079450]; HMOX1 [PMID 17079450, 21660147]; IL1B [PMID 15382119]; MTHFR [PMID 7647779, 17698632, 19646848]; OGA; PNP [PMID 12928150, 19248796, 32406909]; PPARG [PMID 17079450]; PTGDS [PMID 16386710, 17079450].
H4C13 has its state changed by PTGS1 [PMID 16386710, 17079450]; RDH10 [PMID 16982809, 17079450]; SDR16C5 [PMID 17079450, 27793605]; SELENBP1 [PMID 15964820, 29255262]; SLC28A1 [PMID 17698632, 19139132]; SLCO1B1 [PMID 16479312, 32406909]; TNF.
H4C13 is affected by 1-chloro-2,4-dinitrobenzene [PMID 29267982]; 17beta-estradiol [PMID 16489025]; 2,3,7,8-tetrachlorodibenzodioxine [PMID 16489025, 19056653, 22574217]; 2-palmitoylglycerol [PMID 37199045]; 5-aza-2'-deoxycytidine [PMID 15657354]; 5-azacytidine [PMID 17698632]; 9-cis-retinoic acid [PMID 15964820]; Arsenic Trioxide [PMID 22521957]; N,N,N',N'-tetrakis(2-pyridylmethyl)ethylenediamine [PMID 19013360]; N-benzyloxycarbonyl-L-leucyl-L-leucyl-L-leucinal [PMID 15857753]; Salmeterol xinafoate [PMID 15531761]; acetylsalicylic acid [PMID 16893520]; all-trans-retinoic acid [PMID 7501971, 16613989, 16845368, 17079450, 17185360, 17428788 and 5 more]; arsenite(3-) [PMID 32406909]; benzo[a]pyrene [PMID 22316170, 27901495]; bisphenol A [PMID 29275510]; budesonide [PMID 18951874]; butyric acid [PMID 15103026]; cadmium atom [PMID 35301059]; chloromethylisothiazolinone [PMID 29267982]; cinnamaldehyde [PMID 29267982]; copper(II) sulfate [PMID 19549813, 20599845]; cyclosporin A [PMID 22147139]; dexamethasone [PMID 12070353, 15382119]; dimethyl sulfoxide [PMID 15964820].
H4C13 is affected by entinostat [PMID 15059916]; enzyme inhibitor [PMID 23301498]; fluticasone [PMID 15531761]; homocysteine [PMID 17698632]; hydrogen peroxide [PMID 18951874]; lipopolysaccharide [PMID 15382119]; menadione [PMID 20044591]; methoxyacetic acid [PMID 15103026, 18199887]; methylarsonous acid [PMID 19732783]; mocetinostat [PMID 19215824]; nickel dichloride [PMID 16522665]; panobinostat [PMID 19215824]; paracetamol [PMID 26690555]; polychlorobiphenyl [PMID 21334430]; progesterone [PMID 15857753]; propanal [PMID 26079696]; quizartinib [PMID 34665271]; ribonucleotide; silicon dioxide [PMID 25895662]; sodium arsenite [PMID 19732783]; theophylline [PMID 18951874]; trichostatin A [PMID 12070353, 16009488, 16740727, 17330857, 17698632, 19503093]; valproic acid [PMID 15103026, 19924110]; versicolorin A [PMID 32106047].
H4C13 is in a complex with CCNA1; CSF2; G3BP1; MGMT; PLAUR; PTEN; PTGS2; RARB; RBP1; SLC1A2; TGM2.